Organism: Lactococcus lactis subsp. cremoris (strain MG1363)

Sub-pathway: UDP from UMP (UMPK route)
Step 1 of 1: Uridylate kinase, gene pyrH (llmg_2285), UniProt Q9Z5K8, EC 2.7.4.22
  UMP + ATP = UDP + ADP [RHEA:24400]
  Regulation: Allosterically activated by GTP. Inhibited by UTP.
  Location: Cytoplasm
  Function: Catalyzes the reversible phosphorylation of UMP to UDP.
  Evidence for the pathway: by sequence model

Sub-pathway: CTP from UDP
Step 2 of 2: CTP synthase, gene pyrG (llmg_0467), UniProt O87761, EC 6.3.4.2
  UTP + L-glutamine + ATP + H2O = CTP + L-glutamate + ADP + phosphate + 2 H(+) [RHEA:26426] PMID:11500486
  L-glutamine + H2O = L-glutamate + NH4(+) [RHEA:15889]
  UTP + NH4(+) + ATP = CTP + ADP + phosphate + 2 H(+) [RHEA:16597] PMID:11500486
  Regulation: Allosterically activated by GTP, when glutamine is the substrate (PubMed:11500486). GTP has no effect on the reaction when ammonia is the substrate. The allosteric effector GTP functions by stabilizing the protein conformation that binds the tetrahedral intermediate(s) formed during glutamine hydrolysis (By similarity). Also activated by magnesium (PubMed:11500486). Allosterically inhibited by CTP (PubMed:11500486).
  Evidence for the pathway: experimental (PMID:11500486)

Pathway: CTP biosynthesis via de novo pathway (pyrimidine metabolism) in Lactococcus lactis subsp. cremoris (strain MG1363).
